# Sauraur_010100004467 regulon

Organism: Staphylococcus aureus subsp. aureus USA300_TCH1516
Source: Abasy Atlas

Targets (17):
- USA300HOU_1112, anti protein
- USA300HOU_1113, anti protein
- Sauraur_010100004482, accessory gene regulator protein B
- Sauraur_010100004477, accessory gene regulator protein D
- Sauraur_010100004467, accessory gene regulator protein A
- Sauraur_010100004472, accessory gene regulator protein C
- USA300HOU_nc0020
- Sauraur_010100002845, antibacterial protein
- Sauraur_010100014463, hypothetical protein
- psmA1 (USA300HOU_0456), hypothetical protein
- Sauraur_010100002840, antibacterial protein
- Sauraur_010100006081, M23 family lysostaphin
- USA300HOU_2034, accessory gene regulator protein C
- USA300HOU_2035, accessory gene regulator protein A
- agrB (USA300HOU_2032), accessory gene regulator protein B
- USA300HOU_2033, accessory gene regulator protein D
- USA300HOU_0289, peptidoglycan hydrolase
